Organism: Xanthomonas campestris pv. campestris (strain ATCC 33913 / DSM 3586 / NCPPB 528 / LMG 568 / P 25)

Member: Coenzyme PQQ synthesis protein B, gene pqqB (XCC2937), UniProt Q8P6N0
  Function: May be involved in the transport of PQQ or its precursor to the periplasm.
  Evidence for the pathway: by sequence model
Member: Pyrroloquinoline-quinone synthase, gene pqqC (XCC2938), UniProt Q8P6M9, EC 1.3.3.11
  6-(2-amino-2-carboxyethyl)-7,8-dioxo-1,2,3,4,7,8-hexahydroquinoline-2,4-dicarboxylate + 3 O2 = pyrroloquinoline quinone + 2 H2O2 + 2 H2O + H(+) [RHEA:10692]
  Evidence for the pathway: by sequence model
Member: PqqA binding protein, gene pqqD (XCC2939), UniProt Q8P6M8
  Function: Functions as a PqqA binding protein and presents PqqA to PqqE, in the pyrroloquinoline quinone (PQQ) biosynthetic pathway.
  Evidence for the pathway: by sequence model
Member: PqqA peptide cyclase, gene pqqE (XCC2940), UniProt Q8P6M7, EC 1.21.98.4
  [PQQ precursor protein] + S-adenosyl-L-methionine = E-Y cross-linked-[PQQ precursor protein] + 5'-deoxyadenosine + L-methionine + H(+) [RHEA:56836]
  Cofactors: [4Fe-4S] cluster
  Function: Catalyzes the cross-linking of a glutamate residue and a tyrosine residue in the PqqA protein as part of the biosynthesis of pyrroloquinoline quinone (PQQ).
  Evidence for the pathway: by sequence model

Pathway: pyrroloquinoline quinone biosynthesis (cofactor biosynthesis) in Xanthomonas campestris pv. campestris (strain ATCC 33913 / DSM 3586 / NCPPB 528 / LMG 568 / P 25).
